Translating genomic profiling to gastrointestinal cancer treatment
Translating genomic profiling to gastrointestinal cancer treatment. Kazuto Harada, et al. Future Oncol. 2017 Apr;12(10):919-934. PMC5348722, Figure 1.

Percentages of genetic change is described.

Text mining of the figure suggests these Homo sapiens genes: AKT1, AKT3, PARP9, FGFR3, ACTA2, ACTB, ACTG2, PTK2, TIPARP, PARP16, PARP6, PARP11, PARP12, PARP8, TNKS2, CDH1, ACTA1, TNKS, MAPK3, EZH2, MTOR, ACTG1, PARP4, PARP15, PDCD1, AKT2, CCND1, CCNE1, ERBB2, PARP10, EGFR, PARP14, PARP2, ACTC1, NRAS, ROCK1, ROCK2, FGFR1, FGFR2, FGFR4, FGFRL1, CD274, MET, ERBB3, MAPK1, HRAS, KRAS, PARP3, PARP1, SMAD4, TGFB1, SMAD2, SMAD3, RAF1, BRAF, PTEN, ARAF, TGFB3, TP53, MAP2K1, MAP2K2, VEGFA, MDM2, TGFB2
